Amoxicillin
KEGG compound C06827
Also called: Amoxicillin anhydrous

Properties
- Formula: C16H19N3O5S
- Exact mass: 365.1045
- Mol weight: 365.41

Classification
- Prodrugs [br08324.html]

Comment
- Same as: D07452

Cross-references
- CAS: 26787-78-0
- PubChem: 9045
- ChEBI: 2676
- J-GLOBAL: J3.165H
